Caption: A schematic illustrating the mechanism underlying the renoprotective role of D3 in podocytes. Under normal conditions, D3 is transcribed in the nucleus, translated/modified in the ER and Golgi, and is primarily trafficked to the plasma membrane (PM) of podocytes where it is highly expressed, and membrane bound. In response to injury, podocytes trigger an adaptive compensatory response which results in nuclear accumulation of D3. This allows for a rapid, localized deactivation of T3 in the nucleus where T3 receptors are abundant. In essence, due to the high energy demand of podocytes, we speculate that high levels of D3 activity is crucial to regulate energy homeostasis by dampening the cellular metabolism as a constructive process to promote energy conservation, thereby supporting essential functions that promote survival. However, the absence of D3 in injured podocytes leads to poor energy regulation and decreased ability to manage cellular stress, resulting in FP effacement, proteinuria, and glomerular disease. Another independent and parallel D3-mediated pathway leading to renoprotection in podocytes has been delineated. Interaction of D3 with αvβ3 integrin functions as a second checkpoint to prevent activation of integrin-dependent pathways during hyperthyroidism. Further, over-expression of D3 reduces the systemic T3 levels and diminishes its cellular uptake. Therefore, D3 functions as a thyrostat on the surface of the podocytes; where its expression is finely tuned, both spatially and temporally, to offer renoprotection in a multi-pronged way. Presence of the TSH-R on podocyte surface and its activation following binding to TSH-R antibodies, as found in Graves’ disease, presents an additional arm that contributes to podocyte damage via a cascade of unknown events; demonstrating another evidence in favor of thyroid-kidney synergy. Mct8: Monocarboxylate transporter 8 and 10; OATP: organic anion transporting polypeptide C1.
Paper: Deiodinase-3 is a thyrostat to regulate podocyte homeostasis. Shivangi Agarwal, et al. EBioMedicine. 2021 Oct;72:103617. PMC8517284, F6
Pathway figure: Deiodinase-3 is a thyrostat to regulate podocyte homeostasis
